Protein: CENPU (centromere protein U)
Species: Homo sapiens
Database: PhosphoSitePlus regulatory sites
Protein type: Cell cycle regulation
UniProt: Q71F23

Modified sites with a known effect (3):
- S77 phosphorylation: TFDPPLHsTAIYADE | function: protein degradation | process: cell cycle regulation; cell growth, altered | protein binding: PLK1 (induced) | note: p-T78 peptides precipitated with Pl1K. Kinase activity of Plk1 is necessary for the in vivo interaction. The S77- T78 dependent interaction is sufficient to target Plk1 to the kinetochores. P-T78 dependent PBIP1 function is required for chromosome segregation, and is important for activation of spindle assembly checkpoint. | PMID 17081991
- T78 phosphorylation: FDPPLHStAIYADEE | function: protein degradation; molecular association, regulation; intracellular localization | process: cell cycle regulation; carcinogenesis, induced; cell motility, induced; cell growth, induced; signaling pathway regulation; cell growth, altered | protein binding: CENPQ (induced); PLK1 (induced) | note: COX-2/HIF-1a/VEGFA signaling pathway; PLK1 phosphorylates CENPU T78 and then is recruited to form a ternary complex with CENPU and CENPQ, then  PLK1 phosphorylates CENPQ which dissasociates the complex.; p-T78 peptides precipitated with Pl1K. Kinase activity of Plk1 is necessary for the in vivo interaction. The S77- T78 dependent interaction is sufficient to target Plk1 to the kinetochores. P-T78 dependent PBIP1 function is required for chromosome segregation, and is important for activation of spindle assembly checkpoint.; induces PLK1 recruitment | PMID 17081991; 21454580; 34094674; 34551298
- T98 phosphorylation: CGLSLSStPPGKEAK | function: molecular association, regulation | protein binding: PLK1 (induced) | PMID 34551298
